Organism: Mus musculus
Source: miRTarBase
Content: experimentally tested microRNA to target interactions; genes are those of the organism named

Weak evidence from HITS-CLIP聽, PMID 24038734 (1):
Timp3

microRNA: hsa-miR-5047
